role of parkin in ubiquitin-proteasomal pathway
Signed pathway graph from BioCarta. Organism: Homo sapiens.

- SUMO-1/ubiquitin is a complex of ATP, ubiquitin, SUMO1
- UbC6/7 is released or formed from UbC6/7/Parkin/PAEL-R/ubiquitin
- UbC6/7/ubiquitin is a complex of SUMO-1/ubiquitin, UbC6/7
- UbC6/7/Parkin/PAEL-R/ubiquitin is a complex of GPR37, PARK2, UbC6/7/ubiquitin
- PAEL-R/ubiquitin is a complex of UbC6/7/Parkin/PAEL-R/ubiquitin
- PARK2 is released or formed from UbCH7/8/Parkin/Substrate/ubiquitin, UbC6/7/Parkin/PAEL-R/ubiquitin
- UbCH7/8/Parkin/Substrate/ubiquitin is a complex of Substrate, PARK2, UbCH7/8/ubiquitin
- UbCH7/8 is released or formed from UbCH7/8/Parkin/Substrate/ubiquitin
- UbCH7/8/ubiquitin is a complex of SUMO-1/ubiquitin, UbCH7/8
- SUMO1 is released or formed from UbC6/7, UbCH7/8
- ADP is released or formed from ubiquitin, SUMO1
- Substrate/ubiquitin is a complex of UbCH7/8/Parkin/Substrate/ubiquitin

Genes (3): GPR37, PRKN, SUMO1